Organism: Coccidioides posadasii C735 delta SOWgp
EC: 4.2.3.4, 2.5.1.19, 2.7.1.71, 4.2.1.10, 1.1.1.25
Specific function: The AROM polypeptide catalyzes 5 consecutive enzymatic reactions in prechorismate polyaromatic amino acid biosynthesis.
Domains: SKI (PF01202), Shikimate_dh_N (PF08501), DHQ_synthase (PF01761), DHquinase_I (PF01487), EPSP_synthase (PF00275), SDH_C (PF18317)

Associated metabolites:
D-Erythrose

Pathways:
Biosynthesis of amino acids (map01230); Biosynthesis of secondary metabolites (map01110); chorismate biosynthesis; Phenylalanine, tyrosine and tryptophan biosynthesis (map00400)

Gene Ontology:
Biological process: cellular amino acid biosynthetic process; aromatic amino acid family biosynthetic process; chorismate biosynthetic process
Cellular component: cytoplasm
Molecular function: metal ion binding; ATP binding; shikimate kinase activity; 3-dehydroquinate dehydratase activity; 3-dehydroquinate synthase activity; 3-phosphoshikimate 1-carboxyvinyltransferase activity; shikimate 3-dehydrogenase (NADP+) activity

References:
PMID 19717792

Protein: Pentafunctional AROM polypeptide (gene (REFSEQ) 3-DEHYDROQUINATE SYNTHASE, UniProt C5PA86, HMDBP12915)